MNXR105668: Y+LAT2 Utilized transport

Reaction: L-proline [side 1] + Na(+) [side 2] + L-methionine [side 2] = L-proline [side 2] + Na(+) [side 1] + L-methionine [side 1]
Mass and charge balanced. Transport between compartments.

The same reaction in each source database:
- BiGG r1741 (Y+LAT2 Utilized transport): L-Methionine [cytosol] + Sodium [cytosol] + L-Proline [extracellular] = L-Proline [cytosol] + L-Methionine [extracellular] + Sodium [extracellular]
- VMH r1741: Sodium [extracellular] + L-methionine [extracellular] + L-proline [cytosol] => Sodium [cytosol] + L-methionine [cytosol] + L-proline [extracellular]
